Text mining of the figure suggests these Homo sapiens genes: PTH, DMP1, COL1A1, SOST, CTSK
Text mining of the figure suggests these Mus musculus genes: Pth, alp, Dmp1, Col1a1, Sost, Ctsk

Caption: Role of Osteocytes in Modifying Bone Matrix Properties. (A) Mechanical loading and wearing are known to increased bone formation, and osteocytes are known to play a critical role in each. While a definite pathway leading to bone formation by osteocytes remains to be discovered, a small amount of bone formation by osteocytes could have a profound effect on bone material properties. (B) Perilacunar remodeling by osteocytes occurs in response to unloading and lactation, processes in which PTH is a major player. This results in decreased pH in the perilacunar space and increased expression of collagenolytic enzymes. Figure created with BioRender.com.
Paper: Control of Bone Matrix Properties by Osteocytes. Amy Creecy, et al. Front Endocrinol (Lausanne). 2020;11:578477. PMC7848033, F1
Pathway figure: Role of Osteocytes in Modifying Bone Matrix Properties
